Organism: Mus musculus

Ligands in cell-cell communication lists:
- B1AVK5: listed by OmniPath ligrecextra; PMID 31462748, 25118328, 28968187
- Col4a1 (Collagen alpha-1(IV) chain): listed by OmniPath ligrecextra; PMID 31462748, 25118328, 28968187
- Col4a2 (Collagen alpha-2(IV) chain): listed by OmniPath ligrecextra; PMID 31462748, 25118328, 28968187
- Col4a3 (Collagen alpha-3(IV) chain): listed by OmniPath ligrecextra; PMID 31462748, 25118328, 28968187
- Col4a4 (Collagen alpha-4(IV) chain): listed by OmniPath ligrecextra; PMID 31462748, 25118328, 28968187
- Lama2 (Laminin subunit alpha-2): listed by OmniPath ligrecextra; PMID 25695270, 31462748, 28968187
- Q63ZW6: listed by OmniPath ligrecextra; PMID 31462748, 25118328, 28968187

Receptor: A0A571BEJ4